Text mining of the figure suggests these Homo sapiens genes: TLR1, TLR2, TLR3, TLR4, TLR5, TLR6, TLR7, TLR8, TLR9, TLR10, ETV3, ETS1, ETS2, H1-0, H1-1, H1-2, H1-3, H1-4, H1-5, H1-6, H1-7, H1-8, H1-10, H2AB1, H2AJ, H2AZ2, H2AX, MACROH2A1, MACROH2A2, H2AZ1, H2AC1, H2AC6, H2AC7, H2AC12, H2AC14, H2AC21, H2AC20, H2AC25, H2BC1, H2BC3, H2BC5, H2BC9, H2BC11, H2BC12, H2BC13, H2BC14, H2BC15, H2BC17, H2BC18, H2BC19P, H2BC20P, H2BC21, H2BC26, H2BC12L, H2BW2, H2BW1, H3-4, H3-5, H4C7, TGFB1, TGFB2, TGFB3, SMAD1, SMAD4, SMAD5, SMAD6, SMAD7, SMAD9, SMAD2, SMAD3, IL1A, IL1B, TNF, FN1, S100A4, ATL1, AIFM2, ACTA1

Caption: METs exacerbate tissue inflammation. The release of METs has been observed in various inflammatory conditions, including airway inflammation and neuroinflammation, where they actively contribute to the progression of inflammatory responses. As DAMPs, METs activate the NF‐κB pathway in parenchymal cells, thereby promoting inflammation. Furthermore, the excessive production of ROS during METosis not only induces oxidative stress but also activates the TGF‐β/Smad pathway, which subsequently triggers EMT. Additionally, the substantial release of free histones and effector proteins, such as MMPs, during METosis further exacerbates tissue injury. Concurrently, inflammatory cytokines released by METs, including IL‐1β and TNF‐α, recruit additional immune cells to the site of inflammation, establishing a positive feedback loop that perpetuates and intensifies the progression of inflammatory diseases. Created in https://BioRender.com
Paper: Macrophage Extracellular Traps in Immunity and Cancer. Junyao Li, et al. Adv Sci (Weinh). 2026 Jun;13(35). PMC13292171, F3
Pathway figure: METs exacerbate tissue inflammation
